Caption: Metabolic pathway network based on the differential metabolites between OLP and healthy controls.
Paper: Potential Metabolic Biomarkers for Early Detection of Oral Lichen Planus, a Precancerous Lesion. Xiao-Shuang Wang, et al. Front Pharmacol. 2020;11:603899. PMC7677577, F6
Pathway figure: Metabolic pathway network based on the differential metabolites between OLP and healthy controls
